compound 2c [PMID: 22115617]
Type: synthetic organic

Targets:
- casein kinase 2, alpha 1 polypeptide subunit [CSNK2A1] (inhibitor, inhibition; pKi 7.1; human; PMID 22115617)
- casein kinase 2, alpha prime polypeptide subunit [CSNK2A2] (inhibitor, inhibition; pKi 7.7; human; PMID 22115617)